Lig1 (MGI:MGI:101789)
Organism: Mus musculus
Type: Gene Ontology causal activity model

Annotated activities:
- Lig1 acts causally upstream of or within double-strand break repair via nonhomologous end joining (occurs in fibroblast) [mutant phenotype: PMID 21655080]
- Lig1 acts causally upstream of or within response to hydrogen peroxide [mutant phenotype: PMID 21390131]
- Lig1 acts causally upstream of or within DNA replication [mutant phenotype: PMID 11896201]
- Lig1 acts causally upstream of or within not DNA repair [mutant phenotype: PMID 11896201]
- Lig1 acts causally upstream of or within DNA repair (occurs in fibroblast) [mutant phenotype: PMID 21390131]
Other statements:
- Lig1 (located in nucleus) [direct assay: PMID 9001252]